Candidate Homo sapiens genes, from OCR of the figure and alias matching: CCL16, KRAS, HRAS, NRAS, ZHX2, ARAF, BRAF, RAF1, MAPK1, MAPK3, MAPK11, MAPK12, MAPK13, MAPK14, MAPK8, MAPK9, MAPK10, MAP2K7, MAP2K1, MAP2K2, ETS1, ETS2, EP300, FLT4

Caption: The Ras/MAPK/Ets pathway involved in transcriptional regulation of the Vegfr3 gene in LECs. Ras/MAPK signal-activated Ets proteins, together with p300, regulate Vegfr3 gene expression and lead to changes in cellular proliferation and morphogenesis.
Paper: Ras/MAPK Signaling Modulates VEGFR-3 Expression through Ets-Mediated p300 Recruitment and Histone Acetylation on the Vegfr3 Gene in Lymphatic Endothelial Cells. Taeko Ichise, et al. PLoS One. 2012;7(12):e51639. PMC3524184, F7
Pathway figure: Ras/MAPK Signaling Modulates VEGFR-3 Expression through Ets-Mediated p300 Recruitment and Histone Acetylation on the Vegfr3 Gene in Lymphatic Endothelial Cells
